Organism: Brucella melitensis biotype 2 (strain ATCC 23457)

Sub-pathway: D-glyceraldehyde 3-phosphate and glycerone phosphate from D-glucose
Step 2 of 4: Glucose-6-phosphate isomerase, gene pgi (BMEA_A0320), UniProt C0RH03, EC 5.3.1.9
  alpha-D-glucose 6-phosphate = beta-D-fructose 6-phosphate [RHEA:11816]
  Location: Cytoplasm
  Evidence for the pathway: by sequence model

Sub-pathway: pyruvate from D-glyceraldehyde 3-phosphate
Step 3 of 5: 2,3-bisphosphoglycerate-dependent phosphoglycerate mutase, gene gpmA (BMEA_B1037), UniProt C0RMJ1, EC 5.4.2.11
  (2R)-2-phosphoglycerate = (2R)-3-phosphoglycerate [RHEA:15901]
  Function: Catalyzes the interconversion of 2-phosphoglycerate and 3-phosphoglycerate.
  Evidence for the pathway: by sequence model
Step 4 of 5: Enolase, gene eno (BMEA_A1177), UniProt C0RJA3, EC 4.2.1.11
  (2R)-2-phosphoglycerate = phosphoenolpyruvate + H2O [RHEA:10164]
  Cofactors: Mg(2+)
  Location: Cytoplasm. Secreted. Cell surface
  Evidence for the pathway: by sequence model

Pathway: glycolysis (carbohydrate degradation) in Brucella melitensis biotype 2 (strain ATCC 23457).
